FMO1 (flavin containing monooxygenase 1)
Signalling relations curated in SPIKE. Organism: Homo sapiens.

- Upstream: HNF4A regulates (effect not stated) FMO1 by transcription regulation [Luo 2001, PMID 11723251]